sep00900 in Staphylococcus epidermidis ATCC 12228
Subsystem of Genome-scale metabolic model of Staphylococcus epidermidis ATCC 12228 (BioModels MODEL2012220002), a genome-scale metabolic model of Staphylococcus epidermidis ATCC 12228. It holds 16 reactions and 10 genes.

- 2 Acetyl-CoA ⇌ Acetoacetyl-CoA + CoA in the cytosol. Acetyl-CoA C-acetyltransferase (EC 2.3.1.9), encoded by NP_763901.1 or NP_765939.1.
- Acetoacetyl-CoA + Acetyl-CoA + H2O → CoA + H+ + Hydroxymethylglutaryl CoA in the cytosol. HMGCOASi (EC 2.3.3.10), encoded by NP_765665.1.
- 2 H+ + 2 NADPH + Hydroxymethylglutaryl CoA → CoA + 2 NADP+ + R Mevalonate in the cytosol. HMGCOARi (EC 1.1.1.34), encoded by NP_765664.1.
- Acetyl-CoA + Butanoyl-CoA ⇌ 3-Oxohexanoyl-CoA + CoA in the cytosol. Acetyl-CoA C-acyltransferase (butanoyl-CoA) (r) (EC 2.3.1.16, 2.3.1.9), encoded by NP_763901.1 or NP_765939.1.
- Acetyl-CoA + Hexanoyl-CoA (n-C6:0CoA) ⇌ 3-Oxooctanoyl-CoA + CoA in the cytosol. Acetyl-CoA C-acyltransferase (hexanoyl-CoA) (r) (EC 2.3.1.9), encoded by NP_763901.1.
- Acetyl-CoA + Octanoyl-CoA (n-C8:0CoA) ⇌ 3-Oxodecanoyl-CoA + CoA in the cytosol. Acetyl-CoA C-acyltransferase (octanoyl-CoA) (r) (EC 2.3.1.16, 2.3.1.9), encoded by NP_763901.1.
- Acetyl-CoA + Decanoyl-CoA (n-C10:0CoA) ⇌ 3-Oxododecanoyl-CoA + CoA in the cytosol. Acetyl-CoA C-acyltransferase (decanoyl-CoA) (r) (EC 2.3.1.9), encoded by NP_763901.1.
- Acetyl-CoA + Dodecanoyl-CoA (n-C12:0CoA) ⇌ 3-Oxotetradecanoyl-CoA + CoA in the cytosol. Acetyl-CoA C-acyltransferase (dodecanoyl-CoA) (r) (EC 2.3.1.16, 2.3.1.9), encoded by NP_763901.1.
- Acetyl-CoA + Tetradecanoyl-CoA (n-C14:0CoA) ⇌ 3-Oxohexadecanoyl-CoA + CoA in the cytosol. Acetyl-CoA C-acyltransferase (tetradecanoyl-CoA) (r) (EC 2.3.1.155, 2.3.1.16, 2.3.1.9), encoded by NP_763901.1.
- 4-(cytidine 5'-diphospho)-2-C-methyl-D-erythritol + ATP → 2-phospho-4-(cytidine 5'-diphospho)-2-C-methyl-D-erythritol + ADP + H+ in the cytosol. 4-(cytidine 5'-diphospho)-2-C-methyl-D-erythritol kinase (EC 2.7.1.148), encoded by NP_765843.1.
- ATP + R 5 Phosphomevalonate → ADP + R 5 Diphosphomevalonate in the cytosol. Phosphomevalonate kinase (EC 2.7.4.2), encoded by NP_763918.1.
- ATP + R 5 Diphosphomevalonate → ADP + CO2 + Isopentenyl diphosphate + Phosphate in the cytosol. Diphosphomevalonate decarboxylase (EC 4.1.1.33), encoded by NP_763917.1.
- Dimethylallyl diphosphate + Isopentenyl diphosphate → Geranyl diphosphate + Diphosphate in the cytosol. Dimethylallyltranstransferase (EC 2.5.1.1), encoded by NP_764757.1.
- Geranyl diphosphate + Isopentenyl diphosphate → Farnesyl diphosphate + Diphosphate in the cytosol. Geranyltranstransferase (EC 2.5.1.10), encoded by NP_764757.1.
- Isopentenyl diphosphate ⇌ Dimethylallyl diphosphate in the cytosol. Isopentenyl-diphosphate D-isomerase (EC 5.3.3.2), encoded by NP_765480.1.
- Isopentenyl diphosphate + All trans Decaprenyl diphosphate + 3 H+ → Diphosphate + Undecaprenyl diphosphate in the cytosol. Undecaprenyl-diphosphate synthase, encoded by NP_764491.1.

Genes: NP_763901.1, NP_765939.1, NP_765843.1, NP_764757.1, NP_763917.1, NP_765664.1, NP_765665.1, NP_765480.1, NP_763918.1, NP_764491.1